Possible Homo sapiens genes, matched automatically to the figure's text: SOST, PTH, CRP

Caption: Potential mechanisms of therapeutic effects of Cinacalcet on CKD-MBD. The schematic diagram illustrates that increased SOST expression in patients with secondary hyperparathyroidism inhibits Wnt 10b/Wnt 16 signaling pathway, leading to activating osteoclastic bone resorption (TRACP-5b) and inactivating osteoblastic bone formation (PINP), and ultimately bone inflammation and low bone density. Beyond iPTH suppression, Cinacalcet therapy intensifies bone density through inhibiting SOST expression and upregulating Wnt-10b/Wnt 16 signaling that activates osteoblastic bone formation (PINP) and inactivates osteoclastic bone resorption (TRACP-5b), along with the improvement of inflammatory milieu (CRP). CKD-MBD, chronic kidney disease and mineral bone disease; CRP, C-reactive protein; iPTH, intact parathyroid hormone; PINP, procollagen type I propeptides; SOST, sclerostin; TRACP-5b, tartrate-resistant acid phosphatase isoform 5b; Wnt, Wingless and int-1; ↑, increase; ↓, decrease.
Paper: Therapeutic Effect of Calcimimetics on Osteoclast–Osteoblast Crosslink in Chronic Kidney Disease and Mineral Bone Disease. Kuo-Chin Hung, et al. Int J Mol Sci. 2020 Nov;21(22):8712. PMC7698938, Figure 5
Pathway figure: Mechanisms of therapeutic effects of Cinacalcet on CKD-MBD
